DNF1, aminophospholipid-translocating P4-type ATPase DNF1 (Saccharomyces cerevisiae S288c)

Lipid-related gene in the LIPID MAPS Proteome Database (LMP007144). Gene ID 856913. UniProt P32660.

Synonyms: -
EC Number: 3.6.3.1
Catalytic Activity: ATP + H(2)O + phospholipid(Side 1) = ADP + phosphate + phospholipid(Side 2).
Function: This magnesium-dependent enzyme catalyzes the hydrolysis of ATP coupled with the transport of phospholipids
Function: This magnesium-dependent enzyme catalyzes the hydrolysis of ATP coupled with the transport of phospholipids. {ECO:0000305}.
Ptm: Phosphorylated by FPK1 and KIN82. {ECO:0000269 PubMed:17287358, ECO:0000269 PubMed:17330950, ECO:0000269 PubMed:18199685, ECO:0000269 PubMed:18407956, ECO:0000269 PubMed:19779198}.
Similarity: Belongs to the cation transport ATPase (P-type) (TC 3.A.3) family. Type IV subfamily
Similarity: Belongs to the cation transport ATPase (P-type) (TC 3.A.3) family. Type IV subfamily. {ECO:0000305}.
Subcellular Location: Cell membrane {ECO:0000269 PubMed:18199685}; Multi-pass membrane protein {ECO:0000269 PubMed:18199685}. Endosome membrane {ECO:0000269 PubMed:18199685}; Multi-pass membrane protein {ECO:0000269 PubMed:18199685}. Golgi apparatus, trans-Golgi network membrane {ECO:0000269 PubMed:18199685}; Multi- pass membrane protein {ECO:0000269 PubMed:18199685}.
Subcellular Location: Cell membrane ; Multi-pass membrane protein . Endosome membrane ; Multi-pass membrane protein . Golgi apparatus, trans-Golgi network membrane ; Multi- pass membrane protein .
Reactome pathways: Ion channel transport; Ion transport by P-type ATPases; Transmembrane transport of small molecules
GO function: ATPase activity, coupled to transmembrane movement of ions, phosphorylative mechanism (ISS); ATP binding (IEA); cation-transporting ATPase activity (IEA); magnesium ion binding (IEA); phospholipid-translocating ATPase activity (IMP)
GO process: endocytosis (IMP); establishment or maintenance of cell polarity (IGI); intracellular protein transport (IGI); ion transmembrane transport (ISS); phospholipid translocation (IMP)
GO component: endosome (IEA); Golgi apparatus (IEA); integral component of membrane (IEA); plasma membrane (IDA)
Domains: ATPase_P-typ_transduc_dom_A; Cation_transp_P_typ_ATPase; HAD-like domain; P-type ATPase, cytoplasmic domain N; P-type ATPase, phosphorylation site; P-type ATPase, subfamily IV; Phospholipid-transporting P-type ATPase